Organism: Homo sapiens

Complexes listed under this subunit:
1. [this subunit], SMG9 [PDB, hu.MAP3; PDB:7pw9, PDB:7pw7]
2. SMG1C protein kinase complex: SMG8, [this subunit], SMG9 [ComplexPortal, PDB, hu.MAP, hu.MAP3; PMID 31729466, 14755292, 34698635, 31792449; PDB:6L54, PDB:6syt, PDB:7pw5, PDB:7pw8, PDB:6l54, PDB:7pw4, PDB:6SYT, PDB:7PW9]

Subunit: SMG1